11-hydroxyprogesterone
Mus musculus, Comparative Toxicogenomics Database, MeSH C030228

Effects on cell and tissue processes:
- Chlorogenic Acid affects the reaction [[sodium arsenate affects metabolic process] which affects the abundance of 11-hydroxyprogesterone], in Intestines (PMID 37797956)
- [sodium arsenate affects metabolic process] which affects the abundance of 11-hydroxyprogesterone, in Intestines (PMID 37797956)
